MNXR205960: reaction in the MetaNetX namespace

Reaction: PMF [side 1] + L-kynurenine [side 1] = PMF [side 2] + L-kynurenine [side 2]
Mass and charge balanced. Transport between compartments.
Compounds:
- PMF (MNXM01; mnx:PMF), H, charge 1, SMILES [H+]
- L-kynurenine (MNXM733142; chebi:57959), C10H12N2O3, charge 0, SMILES NC1=CC=CC=C1C(=O)C[C@H]([NH3+])C(=O)[O-]

The same reaction in each source database:
- VMH LKYNRt2r: h [extracellular] + L-kynurenine [extracellular] => h [cytosol] + L-kynurenine [cytosol]
- VMH LKYNRt2rpp: h [periplasm] + L-kynurenine [periplasm] => h [cytosol] + L-kynurenine [cytosol]
